Pyridoxine 5'-phosphate biosynthesis in Chlorobaculum tepidum (strain ATCC 49652 / DSM 12025 / NBRC 103806 / TLS) (Chlorobium tepidum)

Class: Cofactor biosynthesis

Sub-pathway: pyridoxine 5'-phosphate from D-erythrose 4-phosphate
Step 5 of 5: Pyridoxine 5'-phosphate synthase, gene pdxJ (CT0331), UniProt Q8KFJ5, EC 2.6.99.2
  3-amino-2-oxopropyl phosphate + 1-deoxy-D-xylulose 5-phosphate = pyridoxine 5'-phosphate + phosphate + 2 H2O + H(+) [RHEA:15265]
  Location: Cytoplasm
  Evidence for the pathway: by sequence model
